3beta-hydroxy-5alpha-androstan-17-one + NADP(+) = 5alpha-androstan-3,17-dione + NADPH + H(+)
Rhea reaction RHEA:56916

Participants:
- 3beta-hydroxy-5alpha-androstan-17-one [epiandrosterone]: CHEBI:541975; formula C19H30O2, charge 0; SMILES C[C@]12CC[C@H](O)C[C@@H]1CC[C@@H]1[C@@H]2CC[C@]2(C)C(=O)CC[C@@H]12
- NADP(+) [NADP(3−)]: CHEBI:58349; formula C21H25N7O17P3, charge -3; SMILES NC(=O)c1ccc[n+]([C@@H]2O[C@H](COP(=O)([O-])OP(=O)([O-])OC[C@H]3O[C@@H](n4cnc5c(N)ncnc54)[C@H](OP(=O)([O-])[O-])[C@@H]3O)[C@@H](O)[C@H]2O)c1
- 5alpha-androstan-3,17-dione [5α-androstane-3,17-dione]: CHEBI:15994; formula C19H28O2, charge 0; SMILES C[C@]12CCC(=O)C[C@@H]1CC[C@@H]1[C@@H]2CC[C@]2(C)C(=O)CC[C@@H]12
- NADPH [NADPH(4−)]: CHEBI:57783; formula C21H26N7O17P3, charge -4; SMILES NC(=O)C1=CN([C@@H]2O[C@H](COP(=O)([O-])OP(=O)([O-])OC[C@H]3O[C@@H](n4cnc5c(N)ncnc54)[C@H](OP(=O)([O-])[O-])[C@@H]3O)[C@@H](O)[C@H]2O)C=CC1
- H(+) [hydron]: CHEBI:15378; formula H, charge 1; SMILES [H+]
Reaction SMILES (left to right): [H][C@@]12CC[C@]3([H])[C@]([H])(CC[C@]4(C)C(=O)CC[C@@]34[H])[C@@]1(C)CC[C@H](O)C2.NC(=O)C1=CC=C[N+]([C@@H]2O[C@H](COP(=O)([O-])OP(=O)([O-])OC[C@H]3O[C@@H](N4C=NC5=C4N=CN=C5N)[C@H](OP(=O)([O-])[O-])[C@@H]3O)[C@@H](O)[C@H]2O)=C1>>[H][C@@]12CC[C@]3([H])[C@]([H])(CC[C@]4(C)C(=O)CC[C@@]34[H])[C@@]1(C)CCC(=O)C2.NC(=O)C1=CN([C@@H]2O[C@H](COP(=O)([O-])OP(=O)([O-])OC[C@H]3O[C@@H](N4C=NC5=C4N=CN=C5N)[C@H](OP(=O)([O-])[O-])[C@@H]3O)[C@@H](O)[C@H]2O)C=CC1.[H+]
Status: approved, chemically balanced.
Gene Ontology function: GO:0000253 3-beta-hydroxysteroid 3-dehydrogenase (NADP+) activity
Specific form of: a 3beta-hydroxysteroid + NADP(+) = a 3-oxosteroid + NADPH + H(+) (RHEA:34787)

Enzymes curated in Swiss-Prot (6 proteins, 5 organisms):
- Rattus norvegicus (Rat): Hsd3b1, 3 beta-hydroxysteroid dehydrogenase/Delta 5-->4-isomerase type 1 (P22071; experimental; PMID:1537836); Hsd3b5, NADPH-dependent 3-keto-steroid reductase Hsd3b5 (P27364; experimental; PMID:1537836)
- Homo sapiens (Human): HSD3B1, 3 beta-hydroxysteroid dehydrogenase/Delta 5-->4-isomerase type 1 (P14060; by similarity)
- Macaca mulatta (Rhesus macaque): HSD3B1, 3 beta-hydroxysteroid dehydrogenase/Delta 5-->4-isomerase type 1 (P27365; by similarity)
- Mesocricetus auratus (Golden hamster): HSD3B1, 3 beta-hydroxysteroid dehydrogenase/Delta 5-->4-isomerase type 1 (Q60555; by similarity)
- Mus musculus (Mouse): Hsd3b1, 3 beta-hydroxysteroid dehydrogenase/Delta 5-->4-isomerase type 1 (P24815; by similarity)

Literature: PMID:1537836
